CellML model, repository jennyhelyanwe/OpenCMISSPractice: TransverselyIsotropicActiveContraction

Publication: PMID pubmed_id

This is a CellML version of the Transversely Isotropic constitutive material law, defining the relation between the eight independent strain components and the stress components. It is assumed that the strain components will be controlled externally by the application using this CellML model.
We'll use this component as the "interface" to the model, all other components are hidden via encapsulation in this component.
In this simple model we only have one component, which holds the six equations.

Component interface
  values: E11 = 0 strain, E22 = 0 strain, E33 = 0 strain, E12 = 0 strain, E13 = 0 strain, E23 = 0 strain, C1 = 0 stress, C2 = 0, C3 = 0, C4 = 0, C5 = 0, TCa = 0 stress
Component equations
  values: beta = 1.45
  Tdev11 = 2 * temp * (C2 + C3 * E11) + Ta
  Tdev22 = 2 * temp * (C2 + C4 * E22)
  Tdev33 = 2 * temp * (C2 + C4 * E33)
  Tdev12 = 2 * temp * C5 * E12
  Tdev13 = 2 * temp * C5 * E13
  Tdev23 = 2 * temp * C4 * E23
  temp = 0.5 * C1 * exp(2 * C2 * (E11 + E22 + E33) + C3 * E11 * E11 + C4 * (E22 * E22 + E33 * E33 + 2 * E23 * E23) + 2 * C5 * (E12 * E12 + E13 * E13))
  Ta = TCa * (1 + beta * ((2 * E11 + 1)^0.5 - 1))